Golga5 (MGI:MGI:1351475)
Organism: Mus musculus
Type: Gene Ontology causal activity model

Other statements:
- Golga5 (located in Golgi membrane) [direct assay: PMID 9915833]